EC 1.4.1.5: L-amino-acid dehydrogenase (BRENDA)
Synonyms: dehydrogenase, L-amino acid, L-amino acid dehydrogenase, NAD+-dependent amino acid dehydrogenase, Slr0782
KEGG pathways: Alanine, aspartate and glutamate metabolism; Biosynthesis of secondary metabolites; Microbial metabolism in diverse environments; Nitrogen metabolism; Phenylalanine metabolism; Phenylalanine, tyrosine and tryptophan biosynthesis; Taurine and hypotaurine metabolism; Valine, leucine and isoleucine biosynthesis; Valine, leucine and isoleucine degradation
BRENDA pathways: alanine metabolism; glutamate and glutamine metabolism
MetaCyc pathways: 4-aminobutanoate degradation V; GABA shunt I; L-alanine degradation II (to D-lactate); L-glutamate biosynthesis II; L-glutamate degradation I; L-glutamate degradation V (via hydroxyglutarate); L-glutamate degradation X; L-glutamate degradation XI (reductive Stickland reaction); L-ornithine biosynthesis II; ethene biosynthesis IV (engineered); methylaspartate cycle

Protein in Synechocystis sp.: slr0782 (Q55629) (PCC 6803) [Schriek 2009]
Substrates and products in Synechocystis sp.: glycine + H2O + NAD+ -> ? + NH3 + NADH [Schriek 2009]; L-alanine + H2O + NAD+ -> ? + NH3 + NADH [Schriek 2009]; L-arginine + H2O + NAD+ -> ? + NH3 + NADH [Schriek 2009]; L-cysteine + H2O + NAD+ -> 3-mercapto-2-oxopropanoate + NH3 + NADH (best substrate besides L-arginine) [Schriek 2009]; L-glutamate + H2O + NAD+ -> 2-oxoglutarate + NH3 + NADH [Schriek 2009]; L-glutamine + H2O + NAD+ -> 2-oxoglutaramate + NH3 + NADH [Schriek 2009]; L-histidine + H2O + NAD+ -> 3-(1H-imidazol-4-yl)-2-oxopropanoate + NH3 + NADH [Schriek 2009]; L-isoleucine + H2O + NAD+ -> 3-methyl-2-oxopentanoate + NH3 + NADH [Schriek 2009]; L-leucine + H2O + NAD+ -> ? + NH3 + NADH [Schriek 2009]; L-Lysine + H2O + NAD+ -> ? + NH3 + NADH [Schriek 2009]; L-methionine + H2O + NAD+ -> (4-methylsulfanyl)-2-oxobutanoate + NH3 + NADH [Schriek 2009]; L-ornithine + H2O + NAD+ -> ? + NH3 + NADH [Schriek 2009]; L-phenylalanine + H2O + NAD+ -> phenylpyruvate + NH3 + NADH [Schriek 2009]; L-proline + H2O + NAD+ -> ? + NH3 + NADH [Schriek 2009]; L-threonine + H2O + NAD+ -> 3-hydroxy-2-oxopropanoate + NH3 + NADH [Schriek 2009]; L-tryptophan + H2O + NAD+ -> 3-(1H-indol-3-yl)-2-oxopropanoate + NH3 + NADH [Schriek 2009]; L-tyrosine + H2O + NAD+ -> (4-hydroxyphenyl)pyruvate + NH3 + NADH [Schriek 2009]; L-valine + H2O + NAD+ -> 3-methyl-2-oxobutanoate + NH3 + NADH [Schriek 2009]; utilizing toluene-permeabilized cells, an L-amino acid- stimulated O2 uptake became detectable in Synechocystis sp. PCC 6803 in a Clark-type electrode. Enzyme reacts specifically with L-amino acids D-amino acids show no reactivity [Schriek 2009]
Cofactors in Synechocystis sp.: FAD [Schriek 2009]
Metals and ions in Synechocystis sp.: MgCl2 (0.5 mM stimulate activity by 1.7fold) [Schriek 2009]
Inhibitors (-) in Synechocystis sp.: 2,5-dibromo-3-methyl-6-isopropyl-p-benzoquinone (0.03 mM, 50% inhibition) [Schriek 2009]; CaCl2 (0.09 mM, 50% inhibition) [Schriek 2009]; CoCl2 (0.11 mM, 50% inhibition) [Schriek 2009]; dipyridyl (0.01 mM, 50% inhibition) [Schriek 2009]; KCN (0.1 mM, 50% inhibition) [Schriek 2009]; MgCl2 (2 mM inhibits enzymatic activity by 50%, 10 mM MgCl2 completely inhibits enzymatic activity) [Schriek 2009]; NaCl (8 mM, 50% inhibition) [Schriek 2009]; NaN3 (0.1 mM, 50% inhibition) [Schriek 2009]; NiCl2 (0.09 mM, 50% inhibition) [Schriek 2009]; o-phenanthroline (0.05 mM, 50% inhibition) [Schriek 2009]; Salicylhydroxamic acid (0.02 mM, 50% inhibition) [Schriek 2009]; SrCl2 (0.13 mM, 50% inhibition) [Schriek 2009]; ZnCl2 (0.2 mM, 50% inhibition) [Schriek 2009]
KM in Synechocystis sp.: 3.2 mM for L-arginine (pH 8.5) [Schriek 2009]
Expression in Synechocystis sp.: up-regulated (slot-blot RNA-DNA hybridization experiments show that the slr0782 mRNA level increases, when cells are grown with L-arginine as compared to the growth of cells with nitrate) [Schriek 2009]
Localisation in Synechocystis sp.: thylakoid membrane [Schriek 2009]
Molecular weight in Synechocystis sp.: 51400 Da (deduced from amino acid sequence) [Schriek 2009]
pH optimum in Synechocystis sp.: 8.5 (assay at) [Schriek 2009]
Names used in Synechocystis sp.: L-amino acid dehydrogenase [Schriek 2009]; Slr0782 [Schriek 2009]

Protein in Bacillus subtilis: studied in [Nitta 1974]
Natural substrates and products in Bacillus subtilis: L-Amino acid + H2O + NAD+ -> ? [Nitta 1974]
Substrates and products in Bacillus subtilis: L-Amino acid + H2O + NAD+ -> 2-Oxo acid + NH3 + NADH (aliphatic amino acids, e.g. L-valine, L-leucine, L-isoleucine) [Nitta 1974]; L-isoleucine + H2O + NAD+ <=> 3-methyl-2-oxopentanoate + NH3 + NADH + H+ [Nitta 1974]; L-valine + H2O + NAD+ <=> 3-methyl-2-oxobutanoate + NH3 + NADH + H+ [Nitta 1974]
Cofactors in Bacillus subtilis: NAD+ (cannot be replaced by NADP+) [Nitta 1974]
Inhibitors (-) in Bacillus subtilis: Zn2+ [Nitta 1974]
KM in Bacillus subtilis: 0.16 mM for NAD+ ((+ L-isoleucine)) [Nitta 1974]; 2.2 mM for L-isoleucine [Nitta 1974]; 25 mM for L-valine [Nitta 1974]; 33 mM for NAD+ ((+ L-valine)) [Nitta 1974]
Source tissue in Bacillus subtilis: spore (resting) [Nitta 1974]
Molecular weight in Bacillus subtilis: 290000 Da (gel filtration) [Nitta 1974]
pH optimum in Bacillus subtilis: 10.7 (L-valine, L-isoleucine) [Nitta 1974]
Temperature optimum in Bacillus subtilis: 37 °C (assay at) [Nitta 1974]
Thermal stability in Bacillus subtilis: 20 °C (10 min, 25-35% loss of activity) [Nitta 1974]
Purification in Bacillus subtilis: partial [Nitta 1974]

Protein in Proteus sp.: studied in [Mohammadi 2007]
Substrates and products in Proteus sp.: L-cysteine + H2O + NAD+ -> 3-mercapto-2-oxopropanoate + NH3 + NADH [Mohammadi 2007]; L-glutamine + H2O + NAD+ -> 2-oxoglutaramate + NH3 + NADH [Mohammadi 2007]; L-methionine + H2O + NAD+ -> (4-methylsulfanyl)-2-oxobutanoate + NH3 + NADH [Mohammadi 2007]; L-serine + H2O + NAD+ -> 3-hydroxy-2-oxopropanoate + NH3 + NADH [Mohammadi 2007]; no amino acid dehydrogenase activity for L-asparagine [Mohammadi 2007]
Cofactors in Proteus sp.: NAD+ (dependent) [Mohammadi 2007]
KM in Proteus sp.: 0.012 mM for L-glutamine (in 100 mM glycine-KCl-KOH buffer (pH 10.4)) [Mohammadi 2007]; 0.034 mM for L-methionine (in 100 mM glycine-KCl-KOH buffer (pH 10.4)) [Mohammadi 2007]
kcat in Proteus sp.: 1.15 s-1 for L-glutamine (in 100 mM glycine-KCl-KOH buffer (pH 10.4)) [Mohammadi 2007]; 2.11 s-1 for L-methionine (in 100 mM glycine-KCl-KOH buffer (pH 10.4)) [Mohammadi 2007]
Specific activity in Proteus sp.: 0.73 µmol/min/mg (using L-cysteine, L-serine, or L-glutamine as substrate, in 100 mM glycine-KCl-KOH buffer (pH 10.4)) [Mohammadi 2007]; 1.2 µmol/min/mg (using L-methionine as substrate, in 100 mM glycine-KCl-KOH buffer (pH 10.4)) [Mohammadi 2007]
Names used in Proteus sp.: NAD+-dependent amino acid dehydrogenase [Mohammadi 2007]

Protein in Citrobacter sp.: studied in [Mohammadi 2007]
Substrates and products in Citrobacter sp.: L-cysteine + H2O + NAD+ -> 3-mercapto-2-oxopropanoate + NH3 + NADH [Mohammadi 2007]; L-glutamine + H2O + NAD+ -> 2-oxoglutaramate + NH3 + NADH [Mohammadi 2007]; L-isoleucine + H2O + NAD+ -> 3-methyl-2-oxopentanoate + NH3 + NADH (best substrate) [Mohammadi 2007]; L-serine + H2O + NAD+ -> 3-hydroxy-2-oxopropanoate + NH3 + NADH [Mohammadi 2007]; no amino acid dehydrogenase activity for L-isoleucine amino acid analogs including L-leucine, L-valine, L-alanine or L-methionine [Mohammadi 2007]
Cofactors in Citrobacter sp.: NAD+ (dependent) [Mohammadi 2007]
KM in Citrobacter sp.: 0.025 mM for L-isoleucine (in 100 mM glycine-KCl-KOH buffer (pH 10.4)) [Mohammadi 2007]
kcat in Citrobacter sp.: 2.84 s-1 for L-isoleucine (in 100 mM glycine-KCl-KOH buffer (pH 10.4)) [Mohammadi 2007]
Specific activity in Citrobacter sp.: 0.7 µmol/min/mg (using L-glutamine as substrate, in 100 mM glycine-KCl-KOH buffer (pH 10.4)) [Mohammadi 2007]; 1.59 µmol/min/mg (using L-isoleucine as substrate, in 100 mM glycine-KCl-KOH buffer (pH 10.4)) [Mohammadi 2007]
Names used in Citrobacter sp.: NAD+-dependent amino acid dehydrogenase [Mohammadi 2007]

Protein in Pseudomonas sp.: studied in [Mohammadi 2007]
Substrates and products in Pseudomonas sp.: L-cysteine + H2O + NAD+ -> 3-mercapto-2-oxopropanoate + NH3 + NADH [Mohammadi 2007]; L-glutamine + H2O + NAD+ -> 2-oxoglutaramate + NH3 + NADH [Mohammadi 2007]; L-serine + H2O + NAD+ -> 3-hydroxy-2-oxopropanoate + NH3 + NADH [Mohammadi 2007]; L-valine + H2O + NAD+ -> 3-methyl-2-oxobutanoate + NH3 + NADH (highest activity) [Mohammadi 2007]
Cofactors in Pseudomonas sp.: NAD+ (dependent) [Mohammadi 2007]
KM in Pseudomonas sp.: 0.044 mM for L-valine (in 100 mM glycine-KCl-KOH buffer (pH 10.4)) [Mohammadi 2007]
kcat in Pseudomonas sp.: 4.95 s-1 for L-valine (in 100 mM glycine-KCl-KOH buffer (pH 10.4)) [Mohammadi 2007]
Specific activity in Pseudomonas sp.: 0.47 µmol/min/mg (using L-valine, L-cysteine, L-serine, or L-glutamine as substrate, in 100 mM glycine-KCl-KOH buffer (pH 10.4)) [Mohammadi 2007]
Names used in Pseudomonas sp.: NAD+-dependent amino acid dehydrogenase [Mohammadi 2007]

References:
[Nitta 1974] Nitta, Y.; Yasuda, Y.; Tochikubo, K.; Hachisuka, Y. L-Amino acid dehydrogenases in Bacillus subtilis spores (1974), J. Bacteriol., 117, 588-592.
[Mohammadi 2007] Mohammadi, H.S.; Omidinia, E.; Lotfi, A.S.; Saghiri, R. Preliminary report of NAD+-dependent amino acid dehydrogenase producing bacteria isolated from soil (2007), Iran. Biomed. J., 11, 131-135.
[Schriek 2009] Schriek, S.; Kahmann, U.; Staiger, D.; Pistorius, E.K.; Michel, K.P. Detection of an L-amino acid dehydrogenase activity in Synechocystis sp. PCC 6803 (2009), J. Exp. Bot., 60, 1035-1046.